EC 2.8.1.2: 3-mercaptopyruvate sulfurtransferase (BRENDA) (part 2 of 3)
Localisation in Rattus norvegicus: cytosol [Kasperczyk 1977, Magahara 1995, Nagahara 2013a, Mikami 2013]; mitochondrion [Kasperczyk 1977, Nagahara 1998, Magahara 1999, Nagahara 2013a, Miyamoto 2014, Nagahara 2015]; mitochondrion (highest activity in the matrix, followed by intramembrane space, low activity in inner and outer membrane) [Koj 1975]; cytoplasm [Nagahara 1998, Magahara 1999, Nagahara 2015]
Source tissue in Rattus norvegicus: erythrocyte [Van den Hamer 1967, Wlodek 1982]; liver [Van den Hamer 1967, Kasperczyk 1977, Koj 1975, Magahara 1996, Nagahara 2013a, Mikami 2013, Nagahara 2015]; brain [Nagahara 1998, Magahara 1999, Nagahara 2015, Zhao 2013]; cerebellum [Nagahara 1998, Magahara 1999]; cerebrum [Nagahara 1998, Magahara 1999]; glial cell [Nagahara 1998, Magahara 1999]; heart [Nagahara 1998, Magahara 1999]; kidney (predominantly in tubular epithelium) [Nagahara 1998, Magahara 1999]; liver (predominantly in pericentral hepatocytes) [Nagahara 1998, Magahara 1999, Magahara 1995]; lung [Nagahara 1998, Magahara 1999, Nagahara 2015]; testis [Nagahara 1998, Magahara 1999]; thymus [Nagahara 1998]; aorta (3MST and cytosolic and mitochondrial cysteine aminotransferases are localized to endothelial cells of the thoracic aorta) [Shibuya 2009b]; vascular endothelium (3MST and cytosolic and mitochondrial cysteine aminotransferases are localized to endothelial cells of the thoracic aorta) [Shibuya 2009b]; dorsal root ganglion [Miyamoto 2014]; PC-12 cell [Miyamoto 2014]; astrocyte [Zhao 2013]; brain cortex [Zhao 2013]; striatum [Zhao 2013]
Post-translational modification in Rattus norvegicus: sialoprotein (219 amino acids and 38 carbohydrate residues) [Wlodek 1982]; redox state controls enzyme activity [Nagahara 2005]
Variants in Rattus norvegicus: R196G (decrease in kcat/Km) [Magahara 1999]; S249K (decrease in kcat/Km) [Magahara 1999]; C247S (no enzyme activity) [Magahara 1996]; C248R (slightly increased Km) [Magahara 1996]; R178G (increased Km) [Magahara 1996]; R196G (increased Km) [Magahara 1996]; R248G (facilitated catalysis of thiosulfate) [Magahara 1996]; S249A (no significant difference in Km compared to wild-type enzyme) [Magahara 1996]; S249K (facilitated catalysis of thiosulfate) [Magahara 1996]; R187G (Ki-value for 3-chloropyruvate similar to wild-type) [Nagahara 2004]; R196G (5fold increase in Ki-value for 3-chloropyruvate) [Nagahara 2004]; C154S (SH group titration, susceptibility to hydrogen peroxide and tetrathionate and renaturation by dithiothreitol similar to wild-type) [Nagahara 2005]; C247S (SH group titration, susceptibility to hydrogen peroxide and tetrathionate and renaturation by dithiothreitol similar to wild-type) [Nagahara 2005]; C254S (SH group titration, susceptibility to hydrogen peroxide and tetrathionate and renaturation by dithiothreitol similar to wild-type) [Nagahara 2005]; C263S (SH group titration, susceptibility to hydrogen peroxide and tetrathionate and renaturation by dithiothreitol similar to wild-type) [Nagahara 2005]; C64S (SH group titration, susceptibility to hydrogen peroxide and tetrathionate and renaturation by dithiothreitol similar to wild-type) [Nagahara 2005]; C154S (site-directed mutagenesis, expression in Escherichia coli BL21 (DE3), overexpressed, structurally resembles an active form of MST) [Nagahara 2007]; C254S (site-directed mutagenesis, expression in Escherichia coli BL21 (DE3), overexpressed, activation with reduced thioredoxin) [Nagahara 2007]; C263S (site-directed mutagenesis, expression in Escherichia coli BL21 (DE3), overexpressed, structurally resembles an active form of MST) [Nagahara 2007]; C64S (site-directed mutagenesis, expression in Escherichia coli BL21 (DE3), overexpressed, activation with reduced thioredoxin) [Nagahara 2007]; C154S/C263S mutant, site-directed mutagenesis, expression in Escherichia coli BL21 (DE3), overexpressed, structurally resembles an active form of MST [Nagahara 2007]; C154S (active site mutant) [Nagahara 2013a]; C263S (active site mutant) [Nagahara 2013a]; C32S (mutant lacks formation of a disulfide bond with a protein and is not able to produce H2Sn) [Nagahara 2018]
Subunits in Rattus norvegicus: monomer (1 * 36000, SDS-PAGE) [Wlodek 1982]; dimer (2 * 34000, enzyme exists as a monomer and homodimer, SDS-PAGE, gel filtration) [Magahara 1995]; monomer (1 * 34000, enzyme exists as a monomer and homodimer, SDS-PAGE, gel filtration) [Magahara 1995]; dimer (2*32800, HPLC, MST exhibits monomer-dimer equilibrium, the dimer is formed via intersubunit disulfide bond) [Nagahara 2007]; monomer (32800, HPLC, MST exhibits monomer-dimer equilibrium) [Nagahara 2007, Nagahara 2008]; dimer (2*32800, HPLC, MST exhibits monomer-dimer equilibrium, the dimer is formed via intersubunit disulfide bond, inactive form) [Nagahara 2008]; homodimer (2 * 33000, SDS-PAGE) [Nagahara 2013a]; homodimer (2 * 32800, calculated from amino acid sequence) [Nagahara 2013a]; x * 33000, SDS-PAGE [Miyamoto 2014]; x * 32808, calculated from amino acid sequence [Nagahara 2015]
Molecular weight in Rattus norvegicus: 50000 Da (gel filtration) [Van den Hamer 1967]; 36000 Da (gel filtration) [Wlodek 1982]; 33000-34000 Da (gel filtration) [Kasperczyk 1977]; 32000 Da (SDS-PAGE) [Nagahara 1998]; 34000 Da (1 * 34000, enzyme exists as a monomer and homodimer, SDS-PAGE, gel filtration) [Magahara 1995]; 34000 Da (2 * 34000, enzyme exists as a monomer and homodimer, SDS-PAGE, gel filtration) [Magahara 1995]; 34500 Da (two peaks with molecular masses of 34500 Da and 53500 Da, enzyme exists as a monomer and homodimer, gel filtration) [Magahara 1995]; 53000 Da (two peaks with molecular masses of 34500 Da and 53500 Da, enzyme exists as a monomer and homodimer, gel filtration) [Magahara 1995]; 32800 Da (monomer, gel filtration HPLC analysis, MST exhibits monomer-dimer equilibrium, the monomer to dimer ratio is nearly 9 to 1 in 0.2 M potassium phosphate buffer, pH 7.0) [Nagahara 2007]; 66600 Da (dimer, gel filtration HPLC analysis, MST exhibits monomer-dimer equilibrium, the dimer is formed via intersubunit disulfide bond) [Nagahara 2007]; 32800 Da (monomer, HPLC analysis, MST exhibits monomer-dimer equilibrium, monomer to dimer ratio is nearly 9 to 1 in 0.2 M potassium phosphate buffer, pH 7.0) [Nagahara 2008]; 66600 Da (dimer, HPLC analysis, MST exhibits monomer-dimer equilibrium, the dimer is formed via intersubunit disulfide bond, inactive form) [Nagahara 2008]; 32800 Da (2 * 32800, calculated from amino acid sequence) [Nagahara 2013a]; 33000 Da (2 * 33000, SDS-PAGE) [Nagahara 2013a]; 66600 Da (gel filtration) [Nagahara 2013a]; 33000 Da (x * 33000, SDS-PAGE) [Miyamoto 2014]; 32800 Da [Nagahara 2015]
Temperature optimum in Rattus norvegicus: 30 °C (assay at) [Van den Hamer 1967]
pI in Rattus norvegicus: 5.5 (four enzymically active forms) [Wlodek 1982]; 5.1 (two or three forms) [Kasperczyk 1977]
Stability in Rattus norvegicus: unstable to thawing and refreezing [Van den Hamer 1967]; very unstable, spontanous inactivation can be partly prevented by glycerol [Wlodek 1982]
Storage in Rattus norvegicus: 4°C, several days [Van den Hamer 1967]
Cloning in Rattus norvegicus: liver enzyme [Magahara 1999]; expression in Escherichia coli BL21 (DE3) [Nagahara 2007]
Purification in Rattus norvegicus: partial [Van den Hamer 1967, Kasperczyk 1977]; homogeneity [Wlodek 1982, Magahara 1999, Magahara 1995]
Renaturation in Rattus norvegicus: enzyme inhibited by hydrogen peroxide together with stoichiometric concentration of tetrathionate, complete renaturation by dithiothreitol or thioredoxin [Nagahara 2005]
Names used in Rattus norvegicus: MST [Nagahara 2005, Nagahara 2007, Nagahara 2008, Nagahara 2013a, Nagahara 2015, Nagahara 2018]; 3-mercaptopyruvate sulfurtransferase [Nagahara 2007, Nagahara 2008]; mercaptopyruvate sulfurtransferase [Nagahara 2007, Nagahara 2008, Nagahara 2013a, Miyamoto 2014]; 3MST [Shibuya 2009b, Mikami 2013, Zhao 2013]; MPST [Miyamoto 2014]

Protein in Mus musculus: studied in [Iciek 2007, Nagahara 2013a, Modis 2013a, Mikami 2011]; Mpst (Q99J99) (expression in human embryonic kidney HEK 293-F cells) [Shibuya 2009a]; Mpst (Q99J99) [Modis 2013b, Singh 2013, Nagahara 2013b, Kimura 2015, Yadav 2020, Tomita 2016, Kimura 2017]
Natural substrates and products in Mus musculus: 3-mercaptopyruvate + cyanide -> H2S + ? (H2S is produced by 3-mercaptopyruvate sulfurtransferase with cysteine aminotransferase in the presence of cysteine and alpha-ketoglutarate, supporting the existence of 3-mercaptopyruvate which has not been identified. Mercaptopyruvate can be provided by the metabolism of cysteine and alpha-ketoglutarate by cysteine aminotransferase (CAT); product: a major source of H2S production in the brain is from the enzyme 3-mercaptopyruvate sulfurtransferase) [Shibuya 2009a]; 3-mercaptopyruvate sulfurtransferase produces bound sulfane sulfur [Shibuya 2009a]; 3-mercaptopyruvate + cyanide -> pyruvate + thiocyanate [Nagahara 2013a, Modis 2013a, Singh 2013, Nagahara 2013b, Kimura 2015]; 3-mercaptopyruvate + HSO3- -> pyruvate + S2O32- [Modis 2013b]
Substrates and products in Mus musculus: in the catalytic process of the enzyme, hydrogen peroxide is possibly produced by persulfide of the sulfur-accepted substrate and sulfur oxides are possibly produced in the redox cycle of persulfide formed at the catalytic site cysteine of the reaction intermediate [Nagahara 2013a]; 3-mercaptopyruvate + thiosulfate -> pyruvate + H2S [Mikami 2011]; the enzyme produces hydrogen sulfide in the presence of both cysteine and 2-oxoglutarate. Thioredoxin and dihydrolipoic acid associate with 3-mercaptopyruvate sulfurtransferase to produce hydrogen sulfide. Other reducing substances, such as NADPH, NADH, GSH, cysteine and CoA, do not have any effect on the reaction [Mikami 2011]; the enzyme 3MST also produces H2S2 and H2S5 from 3-mercaptopyruvate. H2S3 production from H2S occurs by the enzyme rhodanese [Kimura 2015]; 3-mercaptopyruvate + L-cysteine -> ? [Yadav 2020]; 3-mercaptopyruvate + N-acetyl-L-cysteine -> ? [Yadav 2020]; 3-mercaptopyruvate + thioredoxin -> pyruvate + persulfurated thioredoxin [Yadav 2020]; 3MST produces Cys-SSH and GSSH together with the potential signaling molecules hydrogen per- and tri-sulfide (H2S2 and H2S3). Cys-SSH and GSSH are produced in the presence of physiological concentrations of cysteine and glutathione, while those with longer sulfur chains, Cys-SSnH and GSSnH, are produced in the presence of lower than physiological concentrations of cysteine and glutathione [Kimura 2017]; thiosulfate + [3-mercaptopyruvate sulfurtransferase]-L-cysteine -> sulfate + [3-mercaptopyruvate sulfurtransferase]-S-sulfanyl-L-cysteine [Kimura 2017]
Activators (+) in Mus musculus: diallyl disulfide (increase in activity of 3-mercaptosulfotransferase and gamma-cystathionase and elevation of hepatic sulfane sulfur level after intraperitoneal treatment with diallyl disulfie. In Ehrlich ascites cells, diallyl disulfide does not enzymic activites or sulfane sulfur level) [Iciek 2007]; thioredoxin (rat-reduced thioredoxin activates the enzyme 2.3fold after treatment with dithiothreitol, but dithiothreitol does not increase enzyme activity. The Escherichia coli thioredoxin-thioredoxin reductase-NADPH system more effectively increases enzyme activity to 4.5fold that of the control than the rat thioredoxin-thioredoxin reductase-NADPH system, which increases enzyme activity to 3fold that of the control) [Nagahara 2013a]
Inhibitors (-) in Mus musculus: iodoacetate [Nagahara 2013a]; tetrathionate (reduced GSH and GSH together with the reducing system partially restore the activity of tetrathionate-inhibited enzyme. Enzyme that is oxidized by an excess molar dose of tetrathionate is completely reactivated by dithiothreitol, reduced thioredoxin, and thioredoxin together with the reducing system) [Nagahara 2013a]; hydrogen peroxide (hydrogen peroxide (0.1-0.5 mM) causes a concentration-dependent decrease in the activity of recombinant enzyme (54% inhibition at 0.1 mM, 87% inhibition at 0.5 mM)) [Modis 2013a]; sulfite (H2S production by the enzyme is suppressed by sulfite) [Mikami 2011]; thioredoxin (substrate inhibition of mitochondrial splice variant MPST2) [Yadav 2020]
Function in Mus musculus: malfunction (mercaptolactate-cysteine disulfiduria is caused by enzyme defect with or without mental retardation) [Nagahara 2013a]; physiological function (the enzyme serves not only as an enzyme in cysteine catabolism, but also as an antioxidant protein) [Nagahara 2013a]; physiological function (3-mercaptopyruvate sulfurtransferase coupled with cysteine (aspartate) aminotransferase is responsible for the production of H2S in the vascular endothelium of the thoracic aorta) [Modis 2013b]; malfunction (3-mercaptopyruvate sulfurtransferase-knockout mice exhibit increased anxiety-like behaviors with an increase in serotonin level in the prefrontal cortex, but not with abnormal morphological changes in the brain) [Nagahara 2013b]; metabolism (the enzyme functions as an antioxidant protein and can produce H2S (or HS2) and SOx) [Nagahara 2013b]; physiological function (histological observation reveals no remarkable findings in MST gene-deficient mice) [Tomita 2016]; metabolism (3MST produces Cys-SSH and GSSH together with the potential signaling molecules hydrogen per- and tri-sulfide (H2S2 and H2S3). Cys-SSH and GSSH are produced in the brain of wild-type mice but not in those of 3MST-KO mice. The levels of total persulfurated species in the brain of 3MST-KO mice are less than 50% of that in the brain of wild-type mice. Cys-SSH and GSSH are produced in the presence of physiological concentrations of cysteine and glutathione, while those with longer sulfur chains, Cys-SSnH and GSSnH, are produced in the presence of lower than physiological concentrations of cysteine and glutathione) [Kimura 2017]
Expression in Mus musculus: up-regulated (the hepatic and renal enzyme activity increases by 0.5 LD50 potassium cyanide. Elevated renal cyanide level is also accompanied by increased enzyme activity) [Singh 2013]
Localisation in Mus musculus: cytosol [Nagahara 2013a]; mitochondrion [Nagahara 2013a, Modis 2013a, Mikami 2011, Singh 2013, Nagahara 2013b]; cytoplasm [Nagahara 2013b]
Source tissue in Mus musculus: Ehrlich ascites carcinoma cell [Iciek 2007]; liver [Iciek 2007, Nagahara 2013a, Modis 2013a, Modis 2013b, Singh 2013, Nagahara 2013b]; Hepa-1c1c7 cell [Modis 2013a]; brain [Mikami 2011, Modis 2013b, Singh 2013, Kimura 2015]; kidney [Modis 2013b, Singh 2013, Nagahara 2013b]; thoracic aorta [Modis 2013b]; vascular endothelium [Modis 2013b]; cerebellum [Nagahara 2013b]; cerebrum [Nagahara 2013b]; brain (10fold lower activity than in liver) [Yadav 2020]; kidney (2fold lower activity than in liver) [Yadav 2020]; liver (highest activity observed) [Yadav 2020]; brain (high protein expression level, neural and glial cells are positively stained) [Tomita 2016]; bronchiole [Tomita 2016]; glial cell [Tomita 2016]; hepatocyte [Tomita 2016]; kidney (high protein expression level) [Tomita 2016]; liver (high protein expression level, hepatocytes around central veins are more strongly stained) [Tomita 2016]; lung (low protein expression level, bronchiolar cells are preferentially stained) [Tomita 2016]; MST protein is found in all organs exmained, in fetal tissues, MST expression is similar before and after birth. High expression level is found in endocrine organs [Tomita 2016]; neuron [Tomita 2016]; pancreas (pancreatic islets are strongly stained) [Tomita 2016]; pancreatic islet [Tomita 2016]; small intestine (low protein expression level) [Tomita 2016]; spleen (low protein expression level) [Tomita 2016]; testis (high protein expression level) [Tomita 2016]; thymus (low protein expression level) [Tomita 2016]
Variants in Mus musculus: C247S (site-directed mutagenesis, transient transfection of human embryonic kidney HEK 293-F cells, mutant completely lose the activity to metabolize 3-mercaptopyruvate that is assessed by measuring its products either pyruvate or H2S, the levels of bound sulfane sulfur are not increased) [Shibuya 2009a]; R187G (site-directed mutagenesis, transient transfection of human embryonic kidney HEK 293-F cells, mutant, which greatly lose the activity, decreases the levels of bound sulfane sulfur, but not statistically significant, no H2S production) [Shibuya 2009a]; R196G (site-directed mutagenesis, transient transfection of human embryonic kidney HEK 293-F cells, mutant, which partially lose the activity, does not decrease the levels of bound sulfane sulfur, no H2S production) [Shibuya 2009a]; C154S (active site mutant) [Nagahara 2013a]; C263S (active site mutant) [Nagahara 2013a]; C247S (inactive) [Mikami 2011]; R187G (inactive) [Mikami 2011]; R196G (the mutant shows reduced H2S-producing activity) [Mikami 2011]; D63A (mitochondrial splice variant MPST2, mutation of catalytic triad, mutation of catalytic triad, specific activity in presence of cysteine is comparable to wild-type, specific activity with thioredoxin is 2.3fold decreased) [Yadav 2020]; H74A (mitochondrial splice variant MPST2, mutation of catalytic triad, specific activity in presence of cysteine is comparable to wild-type, specific activity with thioredoxin is 1.9fold decreased) [Yadav 2020]; S250A (mitochondrial splice variant MPST2, mutation of catalytic triad, specific activity with cysteine is 2.6fold lower than wild-type, with thioredoxin, specific activity is similar to wild-type) [Yadav 2020]
Subunits in Mus musculus: homodimer (2 * 33000, SDS-PAGE) [Nagahara 2013a]; homodimer (2 * 32800, calculated from amino acid sequence) [Nagahara 2013a]
Molecular weight in Mus musculus: 32800 Da (2 * 32800, calculated from amino acid sequence) [Nagahara 2013a]; 33000 Da (2 * 33000, SDS-PAGE) [Nagahara 2013a]; 66600 Da (gel filtration) [Nagahara 2013a]; 60000 Da (gel filtration) [Modis 2013a]
Oxidation stability in Mus musculus: oxidative stress (0.1-0.5 mM H2O2) inhibits enzyme activity [Modis 2013a]
Cloning in Mus musculus: transient transfection of human embryonic kidney HEK 293-F cells [Shibuya 2009a]; expressed in Escherichia coli BL21(DE3) Codon Plus cells [Modis 2013a]; expressed in COS cells and Escherichia coli BL21 cells [Kimura 2015]; expression in Escherichia coli [Yadav 2020]
Purification in Mus musculus: GSTrap FF affinity column chromatography [Modis 2013a]; GST Spin Trap column chromatography [Kimura 2015]
Names used in Mus musculus: 3-mercaptopyruvate sulfurtransferase [Shibuya 2009a]; 3MST [Shibuya 2009a, Mikami 2011, Modis 2013b, Kimura 2015]; mercaptopyruvate sulfurtransferase [Nagahara 2013a]; MST [Nagahara 2013a, Nagahara 2013b, Tomita 2016]; 3-MST [Modis 2013a]; 3-mercaptopyruvate sulphurtransferase [Modis 2013b]; 3-MPST [Singh 2013]; rhodanese [Kimura 2015]; MPST [Tomita 2016]

Protein in Escherichia coli: studied in [Vachek 1972, Lec 2018, Wang 2019]; sseA (P31142) [Spallarossa 2004]
Reaction and mechanism in Escherichia coli: 3-mercaptopyruvate + reduced thioredoxin = pyruvate + hydrogen sulfide + oxidized thioredoxin (mechanism) [Spallarossa 2004]; 3-mercaptopyruvate + reduced thioredoxin = pyruvate + hydrogen sulfide + oxidized thioredoxin (sulfur transfer mechanism involving C237 as the nucleophilic species and H66, R102 and D262 as residues assisting catalysis) [Spallarossa 2004]
Natural substrates and products in Escherichia coli: 3-mercaptopyruvate + cyanide -> pyruvate + thiocyanate [Vachek 1972, Spallarossa 2004]
Substrates and products in Escherichia coli: 3-mercaptopyruvate + thioredoxin -> pyruvate + persulfurated thioredoxin [Lec 2018]
Metals and ions in Escherichia coli: Cu2+ (contains 0.5 mol copper per mol of protein) [Vachek 1972]; K2SO4 (0.02 M, 70% activation) [Vachek 1972]; KCl (0.02 M, 70% activation) [Vachek 1972]; no effect: 0.02 M CdCl2, 0.5 mM arsenite, 0.01 mM copper acetate [Vachek 1972]; Na2SO4 (0.02 M, 70% activation) [Vachek 1972]; Zn2+ (zinc protein, 1 atom/mol) [Vachek 1972]; Zn2+ (no indication of a function in the mechanism of catalysis) [Vachek 1972]
Inhibitors (-) in Escherichia coli: 2-mercaptoethanol (high concentrations) [Vachek 1972]; cyanide (inhibits at short-time intervals, slight enhancement at longer periods) [Vachek 1972]; cysteamine (slight) [Vachek 1972]; cysteine [Vachek 1972]; glutathione [Vachek 1972]; Mercaptosuccinamic acid (slight) [Vachek 1972]; pyruvate (10 mM: 17% inhibition, 20 mM: 45% inhibition) [Vachek 1972]; thioglycolic acid (slight) [Vachek 1972]
KM in Escherichia coli: 8.34 mM for 3-Mercaptopyruvate (determination of pyruvate formation, 37°C, pH 9.55) [Vachek 1972]; 12.5 mM for 3-Mercaptopyruvate (determination of thiocyanate formation, 37°C, pH 9.55) [Vachek 1972]; 0.24 mM for 3-Mercaptopyruvate (mutant S239A, pH 8.0, 30°C) [Lec 2018]; 0.43 mM for 3-Mercaptopyruvate (mutant H66A, pH 8.0, 30°C) [Lec 2018]; 0.9 mM for 3-Mercaptopyruvate (mutant R102L, pH 8.0, 30°C) [Lec 2018]; 1 mM for 3-Mercaptopyruvate (wild-type, pH 8.0, 30°C) [Lec 2018]; 1 mM for 3-Mercaptopyruvate (mutant H66A/R102L, pH 8.0, 30°C) [Lec 2018]; 1 mM for 3-Mercaptopyruvate (mutant R102K, pH 8.0, 30°C) [Lec 2018]; 1.4 mM for 3-Mercaptopyruvate (mutant H66N, pH 8.0, 30°C) [Lec 2018]; 2-3 mM for 3-Mercaptopyruvate (mutant R178L/R187L, pH 8.0, 30°C) [Lec 2018]; 2.4 mM for 3-Mercaptopyruvate (mutant D53A, pH 8.0, 30°C) [Lec 2018]; 4 mM for 3-Mercaptopyruvate (mutant R187L, pH 8.0, 30°C) [Lec 2018]; 15 mM for 3-Mercaptopyruvate (mutant R178L, pH 8.0, 30°C) [Lec 2018]
kcat in Escherichia coli: 12.5 s-1 for 3-Mercaptopyruvate (in the presence of cyanide, pH 9.55, 37°C) [Vachek 1972]; 0.05 s-1 for 3-Mercaptopyruvate (mutant R178L, pH 8.0, 30°C) [Lec 2018]; 0.068 s-1 for 3-Mercaptopyruvate (mutant R178L/R187L, pH 8.0, 30°C) [Lec 2018]; 0.16 s-1 for 3-Mercaptopyruvate (mutant R187L, pH 8.0, 30°C) [Lec 2018]; 1 s-1 for 3-Mercaptopyruvate (mutant D53A, pH 8.0, 30°C) [Lec 2018]; 2.5 s-1 for 3-Mercaptopyruvate (mutant S239A, pH 8.0, 30°C) [Lec 2018]; 3.9 s-1 for 3-Mercaptopyruvate (mutant H66A/R102L, pH 8.0, 30°C) [Lec 2018]; 20 s-1 for 3-Mercaptopyruvate (mutant H66A, pH 8.0, 30°C) [Lec 2018]; 49 s-1 for 3-Mercaptopyruvate (mutant R102L, pH 8.0, 30°C) [Lec 2018]; 59 s-1 for 3-Mercaptopyruvate (mutant R102K, pH 8.0, 30°C) [Lec 2018]; 75 s-1 for 3-Mercaptopyruvate (mutant H66N, pH 8.0, 30°C) [Lec 2018]; 112 s-1 for 3-Mercaptopyruvate (wild-type, pH 8.0, 30°C) [Lec 2018]
Specific activity in Escherichia coli: 540 µmol/min/mg [Vachek 1972]
Function in Escherichia coli: metabolism (the first step of sulfur transfer that leads to pyruvate release and formation of the persulfide intermediate is very efficient. It critically depends on the electrostatic contribution provided by the CGSGVT catalytic loop, any role of the so-called Ser/His/Asp triad can be excluded. In a concerted mechanism, the water-mediated protonation of the pyruvate enolate and S0 transfer from the deprotonated 3-mercaptopyruvate to the thiolate form of the catalytic cysteine occur concomitantly) [Lec 2018]; physiological function (cysteine desulfurase (IscS, EC 2.8.1.7), not 3-MST, is the primary source of endogenous H2S in Escherichia coli under anaerobic conditions. A significant decrease in H2S production under anaerobic conditions is observed in Escherichia coli upon deletion of IscS, but not in 3-MST-deficient bacteria) [Wang 2019]
Variants in Escherichia coli: D53A (mutation of catalytic triad, does not change the kinetic parameters of for the first reaction step) [Lec 2018]; H66A (the first step of sulfur transfer becomes rate-limiting in the mutant) [Lec 2018]; H66A/R102L (the first step of sulfur transfer becomes rate-limiting in the mutant, with cumulative effects of the mutations) [Lec 2018]; H66N (kinetic properties are identical with those of the wild type) [Lec 2018]; R102K (the first step of sulfur transfer becomes rate-limiting in the mutant) [Lec 2018]; R102L (the first step of sulfur transfer becomes rate-limiting in the mutant) [Lec 2018]; R178L (moderate decrease in kmax1/K3-mercaptopyruvate, the first step of sulfur transfer is not drastically impaired) [Lec 2018]; R178L/R187L (substituting both Arg residues does not fully abolish the sulfur transfer step) [Lec 2018]; R187L (moderate decrease in kmax1/K3-mercaptopyruvate, the first step of sulfur transfer is not drastically impaired) [Lec 2018]; S239A (strong decrease in kcat value) [Lec 2018]
Molecular weight in Escherichia coli: 23800 Da (sedimentation equilibrium ultracentrifugation) [Vachek 1972]
pH optimum in Escherichia coli: 9.3-9.6 [Vachek 1972]
Temperature optimum in Escherichia coli: 30 °C (assay at) [Vachek 1972]; 45-50 °C [Vachek 1972]
Temperature range in Escherichia coli: 45-60 °C (45-50°C: temperature optimum, 60°C: no activity) [Vachek 1972]
Stability in Escherichia coli: dialysis against urea inactivates, effect is reversed by dialysis, dilution or electrophoresis [Vachek 1972]; markedly stabilized during purification and storage by the presence of monovalent cations, maximal stability is obtained if purification and storage are carried out at pH 6.5-7.5 in presence of 0.8 M KCl and 2 mM 2-mercaptoethanol [Vachek 1972]; stabilized in 0.8 M KCl [Vachek 1972]
Storage in Escherichia coli: 4°C, no loss of activity after 10 days [Vachek 1972]
Names used in Escherichia coli: MPST [Lec 2018]; 3-MST [Wang 2019]

References:
[Van den Hamer 1967] Van den Hamer, C.J.A.; morell, A.G.; Scheinberg, I.H. A study of the cooper content of beta-mercaptopyruvate trans-sulfurase (1967), J. Biol. Chem., 242, 2514-2516.
[Vachek 1972] Vachek, H.; Wood, J.L. Purification and properties of mercaptopyruvate sulfur transferase of Escherichia coli (1972), Biochim. Biophys. Acta, 258, 133-146.
[Wlodek 1982] Wlodek, L.; Ostrowski, W.S. 3-Mercaptopyruvate sulphurtransferase from rat erythrocytes (1982), Acta Biochim. Pol., 29, 121-133.
[Kasperczyk 1977] Kasperczyk, H.; Koj, A.; Wasylewski, Z. Similarity of some molecular and catalytic parameters of mitochondrial and cytosolic mercaptopyruvate sulfurtransferase from rat liver (1977), Bull. Acad. Pol. Sci. Biol. Sci., 25, 7-13.
[Koj 1975] Koj, A.; Frendo, J.; Wojtczak, L. Subcellular distribution and intramitochondrial localization of three sulfurtransferases in rat liver (1975), FEBS Lett., 57, 42-46.
[Nagahara 1998] Nagahara, N.; Ito, T.; Kitamura, H.; Nishino, T. Tissue and subcellular distribution of mercaptopyruvate sulfurtransferase in the rat: confocal laser fluorescence and immunoelectron microscopic studies combined with biochemical analysis (1998), Histochem. Cell Biol., 110, 243-250.
[Magahara 1999] Magahara, N.; Ito, T.; Minami, M. Mercaptopyruvate sulfurtransferase as a defense against cyanide toxication: molecular properties and mode of detoxification (1999), Histol. Histopathol., 14, 1277-1286.
[Magahara 1996] Magahara, N.; Nishino, T. Role of amino acid residues in the active site of rat liver mercaptopyruvate sulfurtransferase. CDNA cloning, overexpression, and site-directed mutagenesis (1996), J. Biol. Chem., 271, 27395-27401.
[Magahara 1995] Magahara, N.; Okazaki, T.; Nishino, T. Cytosolic mercaptopyruvate sulfurtransferase is evolutionarily related to mitochondrial rhodanese. Striking similarity in active site amino acid sequence and the increase in the mercaptopyruvate sulfurtransferase activity of rhodanese by site-directed mutagenesis (1995), J. Biol. Chem., 270, 16230-16235.
[Spallarossa 2004] Spallarossa, A.; Forlani, F.; Carpen, A.; Armirotti, A.; Pagani, S.; Bolognesi, M.; Bordo, D. The "rhodanese" fold and catalytic mechanism of 3-mercaptopyruvate sulfurtransferases: Crystal structure of SseA from Escherichia coli (2004), J. Mol. Biol., 335, 583-593.
[Nagahara 2004] Nagahara, N.; Sawada, N.; Nakagawa, T. Affinity labeling of a catalytic site, cysteine(247), in rat mercaptopyruvate sulfurtransferase by chloropyruvate as an analog of a substrate (2004), Biochimie, 86, 723-729.
[Nagahara 2005] Nagahara, N.; Katayama, A. Post-translational regulation of mercaptopyruvate sulfurtransferase via a low redox potential cysteine-sulfenate in the maintenance of redox homeostasis (2005), J. Biol. Chem., 280, 34569-34576.
[Iciek 2007] Iciek, M.; Marcinek, J.; Mleczko, U.; Wlodek, L. Selective effects of diallyl disulfide, a sulfane sulfur precursor, in the liver and Ehrlich ascites tumor cells (2007), Eur. J. Pharmacol., 569, 1-7.
[Nagahara 2007] Nagahara, N.; Yoshii, T.; Abe, Y.; Matsumura, T. Thioredoxin-dependent enzymatic activation of mercaptopyruvate sulfurtransferase. An intersubunit disulfide bond serves as a redox switch for activation (2007), J. Biol. Chem., 282, 1561-1569.
[Shibuya 2009a] Shibuya, N.; Tanaka, M.; Yoshida, M.; Ogasawara, Y.; Togawa, T.; Ishii, K.; Kimura, H. 3-Mercaptopyruvate sulfurtransferase produces hydrogen sulfide and bound sulfane sulfur in the brain (2009), Antioxid. Redox Signal., 11, 703-714.
[Nagahara 2008] Nagahara, N. A novel mercaptopyruvate sulfurtransferase thioredoxin-dependent redox-sensing molecular switch: a mechanism for the maintenance of cellular redox equilibrium (2008), Mini Rev. Med. Chem., 8, 585-589.
[Shibuya 2009b] Shibuya, N.; Mikami, Y.; Kimura, Y.; Nagahara, N.; Kimura, H. Vascular endothelium expresses 3-mercaptopyruvate sulfurtransferase and produces hydrogen sulfide (2009), J. Biochem., 146, 623-626.
[Nagahara 2013a] Nagahara, N. Regulation of mercaptopyruvate sulfurtransferase activity via intrasubunit and intersubunit redox-sensing switches (2013), Antioxid. Redox Signal., 19, 1792-1802.
[Mikami 2013] Mikami, Y.; Shibuya, N.; Ogasawara, Y.; Kimura, H. Hydrogen sulfide is produced by cystathionine gamma-lyase at the steady-state low intracellular Ca2+ concentrations (2013), Biochem. Biophys. Res. Commun., 431, 131-135.
[Modis 2013a] Modis, K.; Asimakopoulou, A.; Coletta, C.; Papapetropoulos, A.; Szabo, C. Oxidative stress suppresses the cellular bioenergetic effect of the 3-mercaptopyruvate sulfurtransferase/hydrogen sulfide pathway (2013), Biochem. Biophys. Res. Commun., 433, 401-407.
[Mikami 2011] Mikami, Y.; Shibuya, N.; Kimura, Y.; Nagahara, N.; Ogasawara, Y.; Kimura, H. Thioredoxin and dihydrolipoic acid are required for 3-mercaptopyruvate sulfurtransferase to produce hydrogen sulfide (2011), Biochem. J., 439, 479-485.
[Modis 2013b] Modis, K.; Coletta, C.; Erdelyi, K.; Papapetropoulos, A.; Szabo, C. Intramitochondrial hydrogen sulfide production by 3-mercaptopyruvate sulfurtransferase maintains mitochondrial electron flow and supports cellular bioenergetics (2013), FASEB J., 27, 601-611.
[Singh 2013] Singh, P.; Rao, P.; Bhattacharya, R. Dose and time-dependent effects of cyanide on thiosulfate sulfurtransferase, 3-mercaptopyruvate sulfurtransferase, and cystathionine lambda-lyase activities (2013), J. Biochem. Mol. Toxicol., 27, 499-507.
[Miyamoto 2014] Miyamoto, R.; Otsuguro, K.; Yamaguchi, S.; Ito, S. Contribution of cysteine aminotransferase and mercaptopyruvate sulfurtransferase to hydrogen sulfide production in peripheral neurons (2014), J. Neurochem., 130, 29-40.
[Nagahara 2015] Nagahara, N.; Nagano, M.; Ito, T.; Suzuki, H. Redox regulation of mammalian 3-mercaptopyruvate sulfurtransferase (2015), Methods Enzymol., 554, 229-254.
[Zhao 2013] Zhao, H.; Chan, S.J.; Ng, Y.K.; Wong, P.T. Brain 3-mercaptopyruvate sulfurtransferase (3MST): cellular localization and downregulation after acute stroke (2013), PLoS ONE, 8, e67322.
[Nagahara 2013b] Nagahara, N.; Nagano, M.; Ito, T.; Shimamura, K.; Akimoto, T.; Suzuki, H. Antioxidant enzyme, 3-mercaptopyruvate sulfurtransferase-knockout mice exhibit increased anxiety-like behaviors: a model for human mercaptolactate-cysteine disulfiduria (2013), Sci. Rep., 3, 1986.
[Kimura 2015] Kimura, Y.; Toyofuku, Y.; Koike, S.; Shibuya, N.; Nagahara, N.; Lefer, D.; Ogasawara, Y.; Kimura, H. Identification of H2S3 and H2S produced by 3-mercaptopyruvate sulfurtransferase in the brain (2015), Sci. Rep., 5, 14774.
[Lec 2018] Lec, J.; Boutserin, S.; Mazon, H.; Mulliert, G.; Boschi-Muller, S.; Talfournier, F. Unraveling the mechanism of cysteine persulfide formation catalyzed by 3-mercaptopyruvate sulfurtransferases (2018), ACS Catal., 8, 2049-2059 .
[Nagahara 2018] Nagahara, N.; Koike, S.; Nirasawa, T.; Kimura, H.; Ogasawara, Y. Alternative pathway of H2S and polysulfides production from sulfurated catalytic-cysteine of reaction intermediates of 3-mercaptopyruvate sulfurtransferase (2018), Biochem. Biophys. Res. Commun., 496, 648-653 .
[Wang 2019] Wang, J.; Guo, X.; Li, H.; Qi, H.; Qian, J.; Yan, S.; Shi, J.; Niu, W. Hydrogen sulfide from cysteine desulfurase, not 3-mercaptopyruvate sulfurtransferase, contributes to sustaining cell growth and bioenergetics in E. coli under anaerobic conditions (2019), Front. Microbiol., 10, 2357 .
[Yadav 2020] Yadav, P.; Vitvitsky, V.; Carballal, S.; Seravalli, J.; Banerjee, R. Thioredoxin regulates human mercaptopyruvate sulfurtransferase at physiologically-relevant concentrations (2020), J. Biol. Chem., 295, 6299-6310 .
[Tomita 2016] Tomita, M.; Nagahara, N.; Ito, T. Expression of 3-mercaptopyruvate sulfurtransferase in the mouse (2016), Molecules, 21, 1707 .
[Kimura 2017] Kimura, Y.; Koike, S.; Shibuya, N.; Lefer, D.; Ogasawara, Y.; Kimura, H. 3-Mercaptopyruvate sulfurtransferase produces potential redox regulators cysteine- and glutathione-persulfide (Cys-SSH and GSSH) together with signaling molecules H2S2, H2S3 and H2S (2017), Sci. Rep., 7, 10459 .